Organism: Pseudomonas aeruginosa PAO1
Source: PAMDB

Reactions of these enzymes among the pathway's metabolites:
1. L-histidine => ammonium + urocanate; enzyme: histidine ammonia-lyase (hutH)

Proteins:
histidine ammonia-lyase (hutH, PA5098); probable histidine/phenylalanine ammonia-lyase (PA5093); urocanase urocanate hydratase (hutU, PA5100); imidazolone-5-propionate hydrolase HutI (hutI, PA5092); conserved hypothetical protein (PA5106); N-formylglutamate amidohydrolase (hutG, PA5091)

Metabolites:
L-glutamate; formate; N-formyl-L-glutamate; N-formimino-L-glutamate; 4-imidazolone-5-propionate; H2O; L-histidine; ammonium; urocanate

Pathway: histidine degradation II (PWY-5028)